A mathematical model
Converted automatically from a diagram. The converter did not recognize some arrows, so a reaction below may stand for an inhibition or another kind of link.


Species
- SGPP1: symbol species_0; initial 0; Ensembl ENSG00000126821. Homology Mapping from Mus musculus to Homo sapiens: Original ID = S:Q9JI99
- C26:1 SM: symbol species_1; initial 0. SM = sphingomyelin
- Ppap2a: symbol species_2; initial 0; UniProt O14494 PLPP1. No homologues found for original id L:19012
- CoA(18:0): symbol species_3; initial 0; CHEBI:15541
- C24:1 GlcCer: symbol species_4; initial 0
- SGPL1: symbol species_5; initial 0; Ensembl ENSG00000166224. Homology Mapping from Mus musculus to Homo sapiens: Original ID = L:20397
- C26 GalCer: symbol species_6; initial 0
- CERS4: symbol species_7; initial 0; Ensembl ENSG00000090661. Homology Mapping from Mus musculus to Homo sapiens: Original ID = L:67260
- C20DH-Cer: symbol species_8; initial 0
- 3-keto-sphinganine: symbol species_9; initial 0
- C26DH SM: symbol species_10; initial 0. SM = sphingomyelin
- C26:1DH-Cer: symbol species_11; initial 0
- CERS4: symbol species_12; initial 0; Ensembl ENSG00000090661. Protein found in literature (not in original LipidMapsPW) Homology Mapping from Mus musculus to Homo sapiens: Original ID = L:67260
- SGMS1: symbol species_13; initial 0; Ensembl ENSG00000198964. Homology Mapping from Mus musculus to Homo sapiens: Original ID = L:208449
- C24:1DH SM: symbol species_14; initial 0. SM = sphingomyelin
- Serine: symbol species_15; initial 0; PubChem 5951
- CoA(26:1): symbol species_16; initial 0
- C16DH CerP: symbol species_17; initial 0
- ee274: symbol species_18; initial 0
- CERK: symbol species_19; initial 0; Ensembl ENSG00000100422. Homology Mapping from Mus musculus to Homo sapiens: Original ID = L:223753
- C16DH GlcCer: symbol species_20; initial 0
- Hexadecanal: symbol species_21; initial 0
- b0652: symbol species_22; initial 0
- C22 Cer: symbol species_23; initial 0
- C24DH GalCer: symbol species_24; initial 0
- C24DH SM: symbol species_25; initial 0. SM = sphingomyelin
- C26:1DH GalCer: symbol species_26; initial 0
- abf1d: symbol species_27; initial 0
- C22 SM: symbol species_28; initial 0. SM = sphingomyelin
- C22 CerP: symbol species_29; initial 0
- C22DH-Cer: symbol species_30; initial 0
- C20DH GlcCer: symbol species_31; initial 0
- C16 CerP: symbol species_32; initial 0
- C24 SM: symbol species_33; initial 0. SM = sphingomyelin
- UGT8: symbol species_34; initial 0; Ensembl ENSG00000174607. Homology Mapping from Mus musculus to Homo sapiens: Original ID = L:22239
- C26 GlcCer: symbol species_35; initial 0
- Sphingosine-1-phosphate: symbol species_36; initial 0
- Ethanolamine-phosphate: symbol species_37; initial 0; PubChem 1015
- C20 GalCer: symbol species_38; initial 0
- C16DH-Cer: symbol species_39; initial 0
- d5574: symbol species_40; initial 0
- C18 CerP: symbol species_41; initial 0
- CoA(20:0): symbol species_42; initial 0; CHEBI:15527
- KDSR: symbol species_43; initial 0; Ensembl ENSG00000119537. AKA Fvt1 Homology Mapping from Mus musculus to Homo sapiens: Original ID = S:Q6GV12
- SMPD1: symbol species_44; initial 0; Ensembl ENSG00000166311. Homology Mapping from Mus musculus to Homo sapiens: Original ID = L:20597
- C24:1 CerP: symbol species_45; initial 0
- C18 GalCer: symbol species_46; initial 0
- f5461: symbol species_47; initial 0
- C26:1 GlcCer: symbol species_48; initial 0
- C24:1 SM: symbol species_49; initial 0. SM = sphingomyelin
- C24 Cer: symbol species_50; initial 0
- CoA(14:0): symbol species_51; initial 0
- C26:1DH GlcCer: symbol species_52; initial 0
- C14DH-Ceramide: symbol species_53; initial 0
- C18DH GalCer: symbol species_54; initial 0
- CERS4: symbol species_55; initial 0; Ensembl ENSG00000090661. Homology Mapping from Mus musculus to Homo sapiens: Original ID = L:67260
- DEGS1: symbol species_56; initial 0; Ensembl ENSG00000143753. Homology Mapping from Mus musculus to Homo sapiens: Original ID = L:13244
- C26:1 GalCer: symbol species_57; initial 0
- C20DH SM: symbol species_58; initial 0. SM = sphingomyelin
- C24:1 GalCer: symbol species_59; initial 0
- C20DH CerP: symbol species_60; initial 0
- CoA(24:1): symbol species_61; initial 0; cas 88362-35-0. AKA "Coenzyme A, S-​(15Z)​-​15-​tetracosenoate"
- C20 CerP: symbol species_62; initial 0
- C24 GlcCer: symbol species_63; initial 0
- fd838: symbol species_64; initial 0
- ASAH1: symbol species_65; initial 0; Ensembl ENSG00000104763. Homology Mapping from Mus musculus to Homo sapiens: Original ID = S:Q9WV54
- C24:1DH GlcCer: symbol species_66; initial 0
- SPTLC2: symbol species_67; initial 0; Ensembl ENSG00000100596. Homology Mapping from Mus musculus to Homo sapiens: Original ID = S:P97363
- SGMS1: symbol species_68; initial 0; Ensembl ENSG00000198964. Homology Mapping from Mus musculus to Homo sapiens: Original ID = L:208449
- C22DH SM: symbol species_69; initial 0. SM = sphingomyelin
- SGMS2: symbol species_70; initial 0; Ensembl ENSG00000164023. Homology Mapping from Mus musculus to Homo sapiens: Original ID = L:74442
- H2O: symbol species_71; initial 0; CHEBI:15377
- C24:1 Cer: symbol species_72; initial 0
- C18 Cer: symbol species_73; initial 0
- C18DH CerP: symbol species_74; initial 0
- Palmitoyl-CoA: symbol species_75; initial 0. aka CoA(16:0)
- C18 SM: symbol species_76; initial 0. SM = sphingomyelin
- CERS5: symbol species_77; initial 0; Ensembl ENSG00000139624. AKA Lass5 Homology Mapping from Mus musculus to Homo sapiens: Original ID = S:Q9D6K9
- CERS6: symbol species_78; initial 0; Ensembl ENSG00000172292. AKA Lass6 Homology Mapping from Mus musculus to Homo sapiens: Original ID = S:Q8C172
- CERS6: symbol species_79; initial 0; Ensembl ENSG00000172292. AKA Lass6 Homology Mapping from Mus musculus to Homo sapiens: Original ID = S:Q8C172
- C26DH GalCer: symbol species_80; initial 0
- C26:1 CerP: symbol species_81; initial 0
- C18 GlcCer: symbol species_82; initial 0
- SPHK1: symbol species_83; initial 0; Ensembl ENSG00000176170. Homology Mapping from Mus musculus to Homo sapiens: Original ID = S:Q8CI15
- PLPP3: symbol species_84; initial 0; Ensembl ENSG00000162407. Homology Mapping from Mus musculus to Homo sapiens: Original ID = L:67916
- C16DH GalCer: symbol species_85; initial 0
- C24DH-Cer: symbol species_86; initial 0
- C20 GlcCer: symbol species_87; initial 0
- C20 SM: symbol species_88; initial 0. SM = sphingomyelin
- C26 CerP: symbol species_89; initial 0
- C24 CerP: symbol species_90; initial 0
- SPHK2: symbol species_91; initial 0; Ensembl ENSG00000063176. Homology Mapping from Mus musculus to Homo sapiens: Original ID = S:Q9JIA7
- 1-Hexadecenal: symbol species_92; initial 0
- C16 GlcCer: symbol species_93; initial 0
- Sphinganine: symbol species_94; initial 0
- Sphingosine: symbol species_95; initial 0
- ADP: symbol species_96; initial 0; CHEBI:456216
- C26:1DH SM: symbol species_97; initial 0. SM = sphingomyelin
- CERS2: symbol species_98; initial 0; Ensembl ENSG00000143418. Homology Mapping from Mus musculus to Homo sapiens: Original ID = L:76893
- fe195: symbol species_99; initial 0
- C20DH GalCer: symbol species_100; initial 0
- C26 SM: symbol species_101; initial 0. SM = sphingomyelin
- SPHK2: symbol species_102; initial 0; Ensembl ENSG00000063176. Homology Mapping from Mus musculus to Homo sapiens: Original ID = S:Q9JIA7
- a51fb: symbol species_103; initial 0
- C26:1DH CerP: symbol species_104; initial 0
- C24DH CerP: symbol species_105; initial 0
- C16 Cer: symbol species_106; initial 0
- CERS3: symbol species_107; initial 0; Ensembl ENSG00000154227. Homology Mapping from Mus musculus to Homo sapiens: Original ID = S:Q1A3B0
- Sphinganine-1-phosphate: symbol species_108; initial 0
- C18DH SM: symbol species_109; initial 0. SM = sphingomyelin
- C24 GalCer: symbol species_110; initial 0
- CERS2: symbol species_111; initial 0; Ensembl ENSG00000143418. Original LipidMaps annotation Homology Mapping from Mus musculus to Homo sapiens: Original ID = L:76893
- C24:1DH-Cer: symbol species_112; initial 0
- UGCG: symbol species_113; initial 0; Ensembl ENSG00000148154. Homology Mapping from Mus musculus to Homo sapiens: Original ID = L:22234
- bc406: symbol species_114; initial 0
- SPTLC1: symbol species_115; initial 0; Ensembl ENSG00000090054. Homology Mapping from Mus musculus to Homo sapiens: Original ID = L:268656
- C18DH-Cer: symbol species_116; initial 0
- C22 GlcCer: symbol species_117; initial 0
- Ppap2c: symbol species_118; initial 0; UniProt O43688 PLPP2
- High fat diet: symbol species_119; initial 0
- C24DH GlcCer: symbol species_120; initial 0
- C26 Cer: symbol species_121; initial 0
- C26:1 Cer: symbol species_122; initial 0
- CERS5: symbol species_123; initial 0; Ensembl ENSG00000139624. AKA Lass5 Homology Mapping from Mus musculus to Homo sapiens: Original ID = S:Q9D6K9
- CoA(16:0): symbol species_124; initial 0
- C16DH SM: symbol species_125; initial 0. SM = sphingomyelin
- CERS1: symbol species_126; initial 0; Ensembl ENSG00000223802. Homology Mapping from Mus musculus to Homo sapiens: Original ID = S:P27545
- C26DH-Cer: symbol species_127; initial 0
- SGMS2: symbol species_128; initial 0; Ensembl ENSG00000164023. Homology Mapping from Mus musculus to Homo sapiens: Original ID = L:74442
- C16 SM: symbol species_129; initial 0. SM = sphingomyelin
- C22DH GlcCer: symbol species_130; initial 0
- SGPP2: symbol species_131; initial 0; Ensembl ENSG00000163082. Homology Mapping from Mus musculus to Homo sapiens: Original ID = S:Q810K3
- C22 GalCer: symbol species_132; initial 0
- C22DH CerP: symbol species_133; initial 0
- SPHK1: symbol species_134; initial 0; Ensembl ENSG00000176170. Homology Mapping from Mus musculus to Homo sapiens: Original ID = S:Q8CI15
- ATP: symbol species_135; initial 0; CHEBI:30616
- C16 GalCer: symbol species_136; initial 0
- C18DH GlcCer: symbol species_137; initial 0
- C26DH GlcCer: symbol species_138; initial 0
- C22DH GalCer: symbol species_139; initial 0
- C24:1DH GalCer: symbol species_140; initial 0
- C26DH CerP: symbol species_141; initial 0
- C20 Cer: symbol species_142; initial 0
- f5e73: symbol species_143; initial 0
- d8439: symbol species_144; initial 0
- CoA(26:0): symbol species_145; initial 0; cas 99313-57-2. AKA "Coenzyme A, S-​hexacosanoate"
- CoA(22:0): symbol species_146; initial 0; cas 24330-89-0. AKA "Coenzyme A, S-​docosanoate"
- DEGS2: symbol species_147; initial 0; Ensembl ENSG00000168350. Homology Mapping from Mus musculus to Homo sapiens: Original ID = L:70059
- C24:1DH CerP: symbol species_148; initial 0
- CoA(24:0): symbol species_149; initial 0; cas 24305-30-4. AKA "Coenzyme A, S-​(tetracosanoate)​"

Reactions
1. dde07 (biochemical reaction): C20DH-Cer => C20DH GalCer
2. f9caf (biochemical reaction): C24DH-Cer => C24DH SM
3. d680f (biochemical reaction): C18DH-Cer => C18DH SM
4. c9a74 (biochemical reaction): C24 Cer => C24 GlcCer
5. a9446 (biochemical reaction): C24DH-Cer => C24 Cer
6. db5a9 (biochemical reaction): C24:1 Cer => C24:1 GlcCer
7. e2e64 (biochemical reaction): C18 SM => C18 Cer
8. b5231 (biochemical reaction): Sphingosine-1-phosphate => 1-Hexadecenal + Ethanolamine-phosphate
   catalyst: SGPL1
9. debff (biochemical reaction): C22DH-Cer => C22DH SM
10. f59c3 (biochemical reaction): Sphinganine + CoA(26:0) => C26DH-Cer
   catalyst: CERS3
11. e755b (biochemical reaction): C16 SM => C16 Cer
   catalyst: SMPD1
12. a0322 (biochemical reaction): C20 Cer => C20 GalCer
13. aec7c (biochemical reaction): C16 Cer => C16 GlcCer
   catalyst: UGCG
14. ce857 (biochemical reaction): C24:1DH-Cer => C24:1DH GalCer
15. ac6c1 (biochemical reaction): C20 Cer => Sphingosine
   catalyst: ASAH1
16. ec597 (biochemical reaction): C20 SM => C20 Cer
17. f4cab (biochemical reaction): C18DH SM => C18DH-Cer
18. c6e78 (biochemical reaction): C20DH SM => C20DH-Cer
19. d768a (biochemical reaction): C26:1 SM => C26:1 Cer
20. fcbe4 (biochemical reaction): C22DH-Cer => C22DH GalCer
21. b8ff5 (biochemical reaction): C26 Cer => C26 GlcCer
22. d2fdc (biochemical reaction): Sphinganine + CoA(22:0) => C22DH-Cer
   catalyst: CERS4 (species_12)
23. c2167 (biochemical reaction): C18 Cer => C18 GlcCer
24. dcb7f (biochemical reaction): C18DH-Cer => C18DH GalCer
25. f6031 (biochemical reaction): Palmitoyl-CoA + Serine => 3-keto-sphinganine
   catalyst: b0652
   rhea 14762
26. bba8e (biochemical reaction): C26:1DH-Cer => C26:1DH GlcCer
27. f3201 (biochemical reaction): C26:1DH SM => C26:1DH-Cer
28. f4e6c (biochemical reaction): C18 Cer => C18 GalCer
29. be603 (biochemical reaction): C26 Cer => C26 GalCer
30. cb300 (biochemical reaction): C24DH-Cer => C24DH GalCer
31. f6563 (biochemical reaction): C24:1DH-Cer => C24:1 Cer
32. c2b51 (biochemical reaction): Sphingosine => Sphingosine-1-phosphate
   catalyst: a51fb
33. f8f73 (biochemical reaction): 3-keto-sphinganine => Sphinganine
   catalyst: KDSR
   rhea 22642
34. cb4af (biochemical reaction): C26:1 Cer => C26:1 SM
35. cb15d (biochemical reaction): Sphinganine-1-phosphate + H2O => Sphinganine
   catalyst: fd838
   rhea 27515, PMID 11756451
36. d0cc4 (biochemical reaction): C22 Cer => C22 SM
37. f1693 (biochemical reaction): C26DH SM => C26DH-Cer
38. c3c1c (biochemical reaction): C26:1DH-Cer => C26:1DH GalCer
39. a7adb (biochemical reaction): Sphinganine + CoA(26:1) => C26:1DH-Cer
   catalyst: CERS3
40. b75cc (biochemical reaction): Sphinganine + CoA(16:0) => C16DH-Cer
   catalyst: fe195
   rhea 36540, PMID 17977534
   Kinetic info: [PMID:17977534]
41. a9a61 (biochemical reaction): C22DH-Cer => C22DH CerP
42. bdbe0 (biochemical reaction): Sphinganine + CoA(18:0) => C18DH-Cer
   catalyst: f5e73
43. f9a3a (biochemical reaction): C16DH-Cer => C16DH SM
   catalyst: bc406
44. dd234 (biochemical reaction): C22 SM => C22 Cer
45. id8884d516 (biochemical reaction): C22 Cer => Sphingosine
   catalyst: ASAH1
46. d8e82 (biochemical reaction): C16DH-Cer => C16DH GalCer
   catalyst: UGT8
47. bec8d (biochemical reaction): C26 SM => C26 Cer
48. df2be (biochemical reaction): C24:1 Cer => C24:1 CerP
49. fdb4d (biochemical reaction): C22DH-Cer => C22 Cer
50. bde79 (biochemical reaction): C22 Cer => C22 GlcCer
51. e4172 (biochemical reaction): C16DH-Cer => C16 Cer
   catalyst: f5461
52. c4ae0 (biochemical reaction): C20 Cer => C20 GlcCer
53. d6c3a (biochemical reaction): C16 Cer => C16 CerP
   catalyst: CERK
54. f0571 (biochemical reaction): C26 Cer => C26 SM
55. fbfee (biochemical reaction): C24:1 SM => C24:1 Cer
56. d31af (biochemical reaction): C16 Cer => C16 SM
   catalyst: d8439
57. aba99 (biochemical reaction): C24DH-Cer => C24DH CerP
58. cd1dd (biochemical reaction): C24DH SM => C24DH-Cer
59. c28ba (biochemical reaction): C24:1DH-Cer => C24:1DH GlcCer
60. bc891 (biochemical reaction): C16DH-Cer => C16DH GlcCer
   catalyst: UGCG
61. c997f (biochemical reaction): C16DH SM => C16DH-Cer
   catalyst: SMPD1
62. f3fb8 (biochemical reaction): C24:1DH-Cer => C24:1DH CerP
63. d90eb (biochemical reaction): C24:1DH-Cer => C24:1DH SM
64. b0eb2 (biochemical reaction): C24 Cer => Sphingosine
   catalyst: ASAH1
65. d4ae5 (biochemical reaction): C20DH-Cer => C20DH GlcCer
66. cf707 (biochemical reaction): C24 SM => C24 Cer
67. d3bad (biochemical reaction): C22 Cer => C22 GalCer
68. bd830 (biochemical reaction): C22DH SM => C22DH-Cer
69. aa497 (biochemical reaction): C20DH-Cer => C20 Cer
70. c4caa (biochemical reaction): C26:1 Cer => C26:1 GalCer
71. edb65 (biochemical reaction): C20DH-Cer => C20DH SM
72. eaa90 (biochemical reaction): C24 Cer => C24 CerP
73. b92e9 (biochemical reaction): C18 Cer => Sphingosine
   catalyst: ASAH1
74. c834a (biochemical reaction): C26DH-Cer => C26 Cer
75. f4261 (biochemical reaction): Sphinganine + CoA(24:0) => C24DH-Cer
   catalysts: CERS2 (species_111), CERS4 (species_12)
76. fb44f (biochemical reaction): Sphinganine + ATP => Sphinganine-1-phosphate + ADP
   catalyst: ee274
   rhea 15466
77. b6b10 (biochemical reaction): C24 Cer => C24 SM
78. b3537 (biochemical reaction): C18 Cer => C18 CerP
79. a4065 (biochemical reaction): C26 Cer => C26 CerP
80. e4cf1 (biochemical reaction): C18DH-Cer => C18 Cer
81. c6980 (biochemical reaction): Sphingosine-1-phosphate => Sphingosine
   catalyst: d5574
82. fe3e1 (biochemical reaction): C24 Cer => C24 GalCer
83. b9ff5 (biochemical reaction): C18 Cer => C18 SM
84. c4bd7 (biochemical reaction): C22DH-Cer => C22DH GlcCer
85. id740879f (biochemical reaction): C16 Cer => Sphingosine
   catalyst: ASAH1
86. d7ebd (biochemical reaction): Sphinganine + CoA(24:1) => C24:1DH-Cer
   catalyst: CERS2 (species_98)
87. e75fb: High fat diet => CERS5 (species_77)
   PMID 26853464
88. fa4cd (biochemical reaction): C18DH-Cer => C18DH GlcCer
89. a5b40 (biochemical reaction): C16DH-Cer => C16DH CerP
   catalyst: CERK
90. cb663 (biochemical reaction): C26:1 Cer => C26:1 GlcCer
91. e7314 (biochemical reaction): C26DH-Cer => C26DH GlcCer
92. d431c (biochemical reaction): C26 Cer => Sphingosine
   catalyst: ASAH1
93. aa50b (biochemical reaction): C16 Cer => C16 GalCer
   catalyst: UGT8
94. ef11e (biochemical reaction): Sphinganine + CoA(20:0) => C20DH-Cer
   catalyst: CERS4 (species_7)
95. cf136 (biochemical reaction): C24:1DH SM => C24:1DH-Cer
96. ddcd7 (biochemical reaction): C20 Cer => C20 SM
97. fae67 (biochemical reaction): Sphinganine + CoA(14:0) => C14DH-Ceramide
   catalyst: abf1d
98. dc5c2 (biochemical reaction): C26:1 Cer => C26:1 CerP
99. f118a (biochemical reaction): Sphinganine-1-phosphate => Hexadecanal + Ethanolamine-phosphate
   catalyst: SGPL1
100. d6f6e (biochemical reaction): C24:1 Cer => Sphingosine
   catalyst: ASAH1
101. a6260 (biochemical reaction): C18DH-Cer => C18DH CerP
102. bb9ae (biochemical reaction): C22 Cer => C22 CerP
103. a11e8 (biochemical reaction): C26DH-Cer => C26DH CerP
104. b7a47 (biochemical reaction): C26:1DH-Cer => C26:1DH CerP
105. c70dc (biochemical reaction): C24:1 Cer => C24:1 GalCer
106. b3fae (biochemical reaction): C26:1DH-Cer => C26:1DH SM
107. ec847 (biochemical reaction): C24DH-Cer => C24DH GlcCer
108. e176b (biochemical reaction): C24:1 Cer => C24:1 SM
109. d9784 (biochemical reaction): C26DH-Cer => C26DH SM
110. d4cfb (biochemical reaction): C20DH-Cer => C20DH CerP
111. b2634 (biochemical reaction): C20 Cer => C20 CerP
112. c18d7 (biochemical reaction): C26:1DH-Cer => C26:1 Cer
113. dbc08 (biochemical reaction): C26DH-Cer => C26DH GalCer
114. a8435 (biochemical reaction): C26:1 Cer => Sphingosine
   catalyst: ASAH1

This is WP4726 (SBML model, repository egonw/lipidmaps-wp-curation).

Publication: PMID 20923771

This pathway is inspired by the Lipidmaps>Sphingolipids pathway (all chain lengths) [https://lipidmaps.org/pathway/pathways_maps]. Sphingolipids are a class of lipids, which act as signal transduction and cell recognition molecules. This pathway shows all different tail lengths and their conversions into specific products. All products are annotated with lipid-specific identifiers (if available). The general overview pathway can be found [https://www.wikipathways.org/index.php/Pathway:WP4344 here]. Overview PW This pathway was inferred from Mus musculus pathway [WP4690_107209.gpml] with a 95.0% conversion rate. New PW, homology converted
[STIMULATION:e75fb] Invalid interaction type. [Label:b2385] Label cannot be part of reaction. Tranforming to Unknown [Complex:e1a56] Empty element is invalid [Complex:d0e3d] Empty element is invalid [Complex:d253a] Empty element is invalid